Pathway figure: Hormonal and Genetic Regulatory Events in Breast Cancer and Its Therapeutics: Importance of the Steroidogenic Acute Regulatory Protein
Paper: Hormonal and Genetic Regulatory Events in Breast Cancer and Its Therapeutics: Importance of the Steroidogenic Acute Regulatory Protein. Pulak R. Manna, et al. Biomedicines. 2022 Jun;10(6):1313. PMC9220045, F3
Text mining of the figure suggests these Homo sapiens genes: STAR, GUCY2C, CD163L1, CYP11A1, HSD3B1, HSD17B1

Caption: Steroid biosynthetic pathway elucidating peripheral and local tissue estrogen biosynthesis. Cholesterol is the substrate for all steroid hormones. The StAR protein predominantly regulates steroid biosynthesis by controlling the transport of cholesterol from the outer to the inner mitochondrial membrane. At the inner mitochondria, the first steroid, pregnenolone, is formed by the action of the cytochrome P450scc enzyme. Pregnenolone exits the mitochondria and it is then converted to various steroid hormones by tissue-specific enzymes. Aromatase is the rate-liming enzyme in the biosynthesis estrogens from androgens. The rectangle illustrates estrogen biosynthesis in peripheral and local tumor tissue. Androgens synthesized in the adrenal gland and ovaries (pre-menopausal) are converted to estrogens through the action of the aromatase enzyme. The 17β-HSD enzyme converts estrone to 17β-estradiol (E2).
